L-valine biosynthesis in Koribacter versatilis (strain Ellin345)

Class: Amino-acid biosynthesis

Sub-pathway: L-valine from pyruvate
Step 2 of 4: Ketol-acid reductoisomerase (NADP(+)), gene ilvC (Acid345_3106), UniProt Q1ILZ3, EC 1.1.1.86
  (2R)-2,3-dihydroxy-3-methylbutanoate + NADP(+) = (2S)-2-acetolactate + NADPH + H(+) [RHEA:22068]
  (2R,3R)-2,3-dihydroxy-3-methylpentanoate + NADP(+) = (S)-2-ethyl-2-hydroxy-3-oxobutanoate + NADPH + H(+) [RHEA:13493]
  Cofactors: Mg(2+)
  Function: Involved in the biosynthesis of branched-chain amino acids (BCAA). Catalyzes an alkyl-migration followed by a ketol-acid reduction of (S)-2-acetolactate (S2AL) to yield (R)-2,3-dihydroxy-isovalerate. In the isomerase reaction, S2AL is rearranged via a Mg-dependent methyl migration to produce 3-hydroxy-3-methyl-2-ketobutyrate (HMKB). In the reductase reaction, this 2-ketoacid undergoes a metal-dependent reduction by NADPH to yield (R)-2,3-dihydroxy-isovalerate.
  Evidence for the pathway: by sequence model
Step 3 of 4: Dihydroxy-acid dehydratase, gene ilvD (Acid345_3109), UniProt Q1ILZ0, EC 4.2.1.9
  (2R)-2,3-dihydroxy-3-methylbutanoate => 3-methyl-2-oxobutanoate + H2O [RHEA:24809]
  (2R,3R)-2,3-dihydroxy-3-methylpentanoate => (S)-3-methyl-2-oxopentanoate + H2O [RHEA:27694]
  Cofactors: [2Fe-2S] cluster, Mg(2+)
  Function: Functions in the biosynthesis of branched-chain amino acids. Catalyzes the dehydration of (2R,3R)-2,3-dihydroxy-3-methylpentanoate (2,3-dihydroxy-3-methylvalerate) into 2-oxo-3-methylpentanoate (2-oxo-3-methylvalerate) and of (2R)-2,3-dihydroxy-3-methylbutanoate (2,3-dihydroxyisovalerate) into 2-oxo-3-methylbutanoate (2-oxoisovalerate), the penultimate precursor to L-isoleucine and L-valine, respectively.
  Evidence for the pathway: by sequence model
